Automatic matches of the figure's words to Homo sapiens gene names (unchecked): NFATC1, PAK2, GNAI2, ADCY2, TNF, EGF, NME1, SPRY2, RGS2, GNAO1, APP

Caption: Stress-induced pathways in the PVN of the hypothalamus of DBA/2J (A) and C57BL/6 (B) mice. Using a pathway building program, connections between the group of genes regulated at 4 h and the group of genes regulated at 8 h after stress were determined, as well as connections within groups. Gene names identified on the microarray are circled, the direction of expression change is indicated by plus or minus signs. GNAi2: guanine nucleotide binding protein, alpha inhibiting 2; NFATc1: nuclear factor of activated T-cells, cytoplasmic, calcineurin-dependent 1; APP: amyloid beta (A4) precursor protein; HSPAIA: HSP70 heat Shock protein 70; ADCY2: adenyl cyclase 2;IL1F8: Interleukin 18; PAK2: p21 (CDKN1A) activated kinase 2); SPRY2: sprouty homolog 2 (Drosophila); NME1: expressed in non-metastatic cells 1 protein; GNAO1: guanine nucleotide binding protein, alpha; RGS2: regulator of G-protein signaling 2; TNF: tumor necrosis factor alpha; EGF: epidermal growth factor (beta-urogastrone); cAMP: cyclic AMP. Arrows indicate a positive, blunted lines a negative effect on expression, molecular synthesis or activity of the respective entity (e.g. protein, small molecule etc.).
Paper: Gene expression profiling in the stress control brain region hypothalamic paraventricular nucleus reveals a novel gene network including Amyloid beta Precursor Protein. Amalia Tsolakidou, et al. BMC Genomics. 2010;11:546-546. PMC3091695, F3
Pathway figure: Stress-induced pathways in the PVN of the hypothalamus of DBA/2J (A) and C57BL/6 (B) mice
